Fatty acid biosynthesis in Shewanella frigidimarina (strain NCIMB 400)

Class: Lipid metabolism

Member: 3-hydroxydecanoyl-[acyl-carrier-protein] dehydratase, gene fabA (Sfri_2656), UniProt Q07ZR8, EC 4.2.1.59, 5.3.3.14
  a (3R)-hydroxyacyl-[ACP] = a (2E)-enoyl-[ACP] + H2O [RHEA:13097]
  (3R)-hydroxydecanoyl-[ACP] = (2E)-decenoyl-[ACP] + H2O [RHEA:41860]
  (2E)-decenoyl-[ACP] = (3Z)-decenoyl-[ACP] [RHEA:23568]
  Location: Cytoplasm
  Function: Necessary for the introduction of cis unsaturation into fatty acids. Catalyzes the dehydration of (3R)-3-hydroxydecanoyl-ACP to E-(2)-decenoyl-ACP and then its isomerization to Z-(3)-decenoyl-ACP. Can catalyze the dehydratase reaction for beta-hydroxyacyl-ACPs with saturated chain lengths up to 16:0, being most active on intermediate chain length.
  Evidence for the pathway: by sequence model
Member: Enoyl-[acyl-carrier-protein] reductase [NADH], gene fabV (Sfri_2585), UniProt Q07ZY9, EC 1.3.1.9
  a 2,3-saturated acyl-[ACP] + NAD(+) = a (2E)-enoyl-[ACP] + NADH + H(+) [RHEA:10240]
  Evidence for the pathway: by sequence model
